Pathway figure: Moving Towards Targeted Therapies for Triple-Negative Breast Cancer
Paper: Moving Towards Targeted Therapies for Triple-Negative Breast Cancer. Jodi A. Kagihara, et al. Curr Breast Cancer Rep. ;13(3):216-226. PMC8386298, F2
Possible Homo sapiens genes, matched automatically to the figure's text: MTOR, PTEN, AR

Caption: Mechanism of action of PI3K/AKT/mTOR (PAM) pathway inhibitors and androgen receptor blockers. (A) Growth factor binds to growth factor receptor in the tumor cell membrane resulting in activation of the PI3K, AKT, and mTOR. Activation of mTOR results in protein synthesis and cell growth. PTEN downregulates PI3K and results in decreased activation of the PAM pathway. PI3K, AKT, and mTOR inhibitors block the activation of this pathway and results in cell death. (B) Androgens bind to cytoplasmic androgen receptors resulting in activation. Heat shock proteins bound to the androgen receptor dissociate and the androgen receptor dimerizes. The dimer is translocated to the nucleus where it binds to the promoter region and results in gene transcription. Androgen receptor blockers block androgen binding to androgen receptor. PI3K: phosphoinositide 3-kinse, AKT: protein kinase B, mTOR: mechanistic target of rapamycin, PTEN: phosphatase and tensin homolog. AR: Androgen receptor, HSP: heat shock protein
